Subunit: IFIH1
Organism: Homo sapiens

Complexes listed under this subunit:
- IFIH1 x2 [PDB; PDB:4gl2]
- TRIM65 x3, IFIH1 x3 [PDB; PDB:7jl0, PDB:7jl2]